EC 1.1.1.48: D-galactose 1-dehydrogenase

Class: Oxidoreductases (EC 1.-.-.-) > Acting on the CH-OH group of donors (EC 1.1.-.-) > With NAD(+) or NADP(+) as acceptor (EC 1.1.1.-)
Reaction catalysed:
- D-galactose + NAD(+) = D-galactono-1,4-lactone + NADH + H(+)
Rhea reactions: D-galactose + NAD(+) = D-galactono-1,4-lactone + NADH + H(+) (RHEA:21296)
Comments:
- This enzyme is part of the De Ley-Doudoroff pathway, which is used by some bacteria during growth on D-galactose.
Cofactors recorded on its proteins: Zn(2+) (2)
Pathways recorded on its proteins:
- Carbohydrate degradation; L-arabinose degradation via L-arabinono-1,4-lactone pathway (1)
- Carbohydrate metabolism; galactose metabolism (1)

Swiss-Prot proteins (4 in 4 organisms):
- Azospirillum brasilense: araA (Q53TZ2)
- Pseudomonas fluorescens: gal (P11886)
- Saccharolobus solfataricus (Sulfolobus solfataricus): gdh (O93715)
- Thermoplasma acidophilum (strain ATCC 25905 / DSM 1728 / JCM 9062 / NBRC 15155 / AMRC-C165): gdh (P13203)
